A recent in vitro study by Kim et al
Epstein–Barr virus (EBV)-associated epithelial and non-epithelial lesions of the oral cavity. Kentaro Kikuchi, et al. Jpn Dent Sci Rev. 2017 Aug;53(3):95-109. PMC5501733, F8

A recent in vitro study by Kim et al. has shown that LMP-1 increases genomic instability through Egr-1-mediated upregulation of AID in B-cell lymphoma cell lines. A recent in vivo study has demonstrated overexpression of AID, including LMP-1 and Egr-1, in LPDs (MTX- and age- related) associated with pre-cancerous states due to immunosuppression in the head and neck. In LPDs that occur in patients who are immunosuppressed due to MTX administration or ageing, memory B-cells without mutation/translocation first express LMP-1 by reactivation of EBV latent genes. Secondly, LPDs with polyclonal growth show an increase AID expression through the LMP-1/NF-kB/Egr-1 signaling pathway, and LPDs with monoclonal proliferation undergo gene mutation or gene translocation throuugh the effect of increased AID. Abnormal long-term expression of AID in LPDs leads to development of true malignant lymphoma, and the changed malignant B-cell lymphomas show an increase of AID expression through acquired monoclonal growth. On the other hand, lymphoma caused by a gene mutation will develop when the expression of AID is absent or low involved.
